7,8-dihydroneopterin triphosphate biosynthesis in Gloeobacter violaceus (strain ATCC 29082 / PCC 7421)

Class: Cofactor biosynthesis

Sub-pathway: 7,8-dihydroneopterin triphosphate from GTP
Step 1 of 1: GTP cyclohydrolase 1, gene folE (gll1580), UniProt Q7NK98, EC 3.5.4.16
  GTP + H2O = 7,8-dihydroneopterin 3'-triphosphate + formate + H(+) [RHEA:17473]
  Evidence for the pathway: by sequence model
